One subsystem of OptFlux repository model iRsp1095, a genome-scale metabolic model of an organism that the file does not name: 13 reactions.

1. 2-dehydro-3-deoxyphosphooctonate aldolase
   H2O + Phosphoenolpyruvate + D-Arabinose5-phosphate => Orthophosphate + 3-Deoxy-D-manno-octulosonate8-phosphate  (cytosol)

2. RXN0462
   H2O + 3-Deoxy-D-manno-octulosonate8-phosphate => Orthophosphate + 3-Deoxy-D-manno-octulosonate  (cytosol)

3. 3-deoxy-manno-octulosonate cytidylyltransferase
   Diphosphate + CMP-3-deoxy-D-manno-octulosonate <=> CTP + 3-Deoxy-D-manno-octulosonate  (cytosol)

4. UDP-2,3-diacylglucosamine hydrolase
   UDP-2,3-bis(3-hydroxytetradecanoyl)glucosamine + H2O => 2 H + UMP + 2,3-Bis(3-hydroxytetradecanoyl)-beta-D-glucosaminyl1-phosphate  (cytosol)

5. lipid-A-disaccharide synthase
   UDP-2,3-bis(3-hydroxytetradecanoyl)glucosamine + 2,3-Bis(3-hydroxytetradecanoyl)-beta-D-glucosaminyl1-phosphate <=> UDP + H + 2,3,2',3'-Tetrakis(3-hydroxytetradecanoyl)-D-glucosaminyl-1,6-beta-  (cytosol)

6. tetraacyldisaccharide 4'-kinase
   H + ATP + 2,3,2',3'-Tetrakis(3-hydroxytetradecanoyl)-D-glucosaminyl-1,6-beta- <=> 2,3,2'3'-Tetrakis(3-hydroxytetradecanoyl)-D-glucosaminyl-1,6-beta-D- + ADP  (cytosol)

7. putative 3-deoxy-D-manno-octulosonic-acid transferase (KDO transferase)
   2,3,2'3'-Tetrakis(3-hydroxytetradecanoyl)-D-glucosaminyl-1,6-beta-D- + CMP-3-deoxy-D-manno-octulosonate <=> 3 H + CMP + 3-Deoxy-D-manno-octulosonyl-lipidIV(A)  (cytosol)

8. putative 3-deoxy-D-manno-octulosonic-acid transferase (KDO transferase)
   CMP-3-deoxy-D-manno-octulosonate + 3-Deoxy-D-manno-octulosonyl-lipidIV(A) <=> H + CMP + Di[3-deoxy-D-manno-octulosonyl]-lipidIV(A)  (cytosol)

9. putative lipid A biosynthesis lauroyl acyltransferase
   Dodecanoyl-[acyl-carrierprotein] + Di[3-deoxy-D-manno-octulosonyl]-lipidIV(A) <=> Acyl-carrierprotein + H + Lauroyl-KDO2-lipidIV(A)  (cytosol)

10. Lipopolysaccharide biosynthesis
   2 UDP-glucose + Tetradecanoyl-[acp] + 3 CMP-3-deoxy-D-manno-octulosonate + 3 H2O + 6 ATP + 2 Phosphatidylethanolamine + Lauroyl-KDO2-lipidIV(A) + 3 Sedoheptulose7-phosphate => 2 CDP + Acyl-carrierprotein + 3 Diphosphate + 2 1,2-Diacyl-sn-glycerol + 2 UDP + LPS + 11 H + CMP + 3 Orthophosphate + 9 ADP  (cytosol)

11. UDP-3-O-[3-hydroxymyristoyl] glucosamine N-acyltransferase
   Acyl-carrierprotein + 2 H + UDP-2,3-bis(3-hydroxytetradecanoyl)glucosamine <=> (3R)-3-Hydroxytetradecanoyl-[acyl-carrierprotein] + UDP-3-O-(3-hydroxytetradecanoyl)-D-glucosamine  (cytosol)

12. UDP-N-acetylglucosamine acyltransferase
   (3R)-3-Hydroxytetradecanoyl-[acyl-carrierprotein] + UDP-N-acetyl-D-glucosamine <=> Acyl-carrierprotein + H + UDP-3-O-(3-hydroxytetradecanoyl)-N-acetylglucosamine  (cytosol)

13. UDP-3-O-[3-hydroxymyristoyl] N-acetylglucosamine deacetylase
   H2O + UDP-3-O-(3-hydroxytetradecanoyl)-N-acetylglucosamine <=> UDP-3-O-(3-hydroxytetradecanoyl)-D-glucosamine + Acetate  (cytosol)

Subsystem: Lipopolysaccharide biosynthesis